L-leucine degradation I

Organisms with evidence: Acer pseudoplatanus, Bacillus subtilis, Homo sapiens, Pseudomonas aeruginosa, Pseudomonas aeruginosa PAO1, Pseudomonas fluorescens, Pseudomonas mevalonii, Pseudomonas oleovorans, Pseudomonas putida, Streptomyces avermitilis
Source: MetaCyc

Steps:
1. L-leucine + 2-oxoglutarate <=> L-glutamate + 4-methyl-2-oxopentanoate (EC 2.6.1.6, 2.6.1.42; BRANCHED-CHAINAMINOTRANSFERLEU-RXN)
   enzyme: L-leucine:2-oxoglutarate aminotransferase [Methanococcus aeolicus], encoded by ilvE (A6UWA0)
   enzyme: L-leucine:2-oxoglutarate aminotransferase [Saccharomyces cerevisiae], encoded by BAT1 (YHR208W)
   enzyme: L-leucine:2-oxoglutarate aminotransferase [Pseudomonas aeruginosa], encoded by ilvE (PA5013)
   enzyme: leucine aminotransferase [Escherichia coli], encoded by tyrB (b4054); cofactors: pyridoxal 5'-phosphate; inhibited by L-tyrosine, 3-methyl-2-oxobutanoate, L-leucine; located in cytosol
   enzyme: L-leucine:2-oxoglutarate aminotransferase [Arabidopsis thaliana], encoded by TAA1 (At1g70560); located in cytoplasm
   enzyme: leucine transaminase [Escherichia coli], encoded by ilvE (b3770); cofactors: pyridoxal 5'-phosphate; located in cytosol
2. 4-methyl-2-oxopentanoate + coenzyme A + NAD+ => isovaleryl-CoA + CO2 + NADH (EC 1.2.1.25; 2KETO-4METHYL-PENTANOATE-DEHYDROG-RXN)
   enzyme: 4-methyl-2-oxopentanoate dehydrogenase [Bacillus subtilis], encoded by bfmBAB (BSU24040) + bfmBAA (BSU24050) + bfmBB (BSU24030) + pdhD (BSU14610)
   enzyme: 4-methyl-2-oxopentanoate dehydrogenase [Homo sapiens], encoded by BCKDHB (P21953) + BCKDHA (P12694) + DBT (P11182) + DLD (P09622)
3. isovaleryl-CoA + an oxidized electron-transfer flavoprotein + H+ => 3-methylcrotonyl-CoA + a reduced electron-transfer flavoprotein (EC 1.3.8.4; RXN0-2301)
   enzyme: isovaleryl-CoA dehydrogenase [Pseudomonas aeruginosa], encoded by liuA (Q9I296); cofactors: FAD
   enzyme: isovaleryl-CoA dehydrogenase [Escherichia coli], encoded by aidB (b4187); located in cytosol
   enzyme: isovaleryl-CoA:FAD oxidoreductase [Streptomyces avermitilis], encoded by acdH (Q9XCG5)
4. 3-methylcrotonyl-CoA + hydrogencarbonate + ATP => 3-methylglutaconyl-CoA + ADP + phosphate + H+ (EC 6.4.1.4; METHYLCROTONYL-COA-CARBOXYLASE-RXN)
   enzyme: 3-methylcrotonyl-CoA carboxylase [Homo sapiens], encoded by MCCC2 (Q9HCC0) + MCCC1 (Q96RQ3); cofactors: biotin; located in mitochondrion, cytoplasm
   enzyme: 3-methylcrotonyl-CoA carboxylase [Pseudomonas aeruginosa], encoded by liuD (Q9I299) + liuB (Q9I297); cofactors: biotin
5. H2O + 3-methylglutaconyl-CoA <=> (S)-3-hydroxy-3-methylglutaryl-CoA (EC 4.2.1.18; METHYLGLUTACONYL-COA-HYDRATASE-RXN)
   enzyme: methylglutaconyl-CoA hydratase, mitochondrial [Homo sapiens], encoded by AUH (Q13825)
   enzyme: methylglutaconyl-CoA hydratase [Ustilago maydis], encoded by Fer4 (UMAG_01433)
   enzyme: 3-methylglutaconyl-CoA hydratase [Pseudomonas putida], encoded by liuC (Q88FM3)
6. (S)-3-hydroxy-3-methylglutaryl-CoA => acetoacetate + acetyl-CoA (EC 4.1.3.4; HYDROXYMETHYLGLUTARYL-COA-LYASE-RXN)
   enzyme: hydroxymethylglutaryl-CoA lyase [Pseudomonas mevalonii], encoded by mvaB (P13703); cofactors: Mg2+, Cu2+, Mn2+; inhibited by o-phenanthroline; located in cytosol
   enzyme: hydroxymethylglutaryl-CoA lyase [Homo sapiens], encoded by HMGCL (P35914); located in mitochondrial lumen
   enzyme: hydroxymethylglutaryl-CoA lyase [Pseudomonas aeruginosa], encoded by liuE (PA2011)

Genes (25): ilvE, BAT1, tyrB, TAA1, bfmBAB, bfmBAA, bfmBB, pdhD, BCKDHB, BCKDHA, DBT, DLD, liuA, aidB, acdH, MCCC2, MCCC1, liuD, liuB, AUH, Fer4, liuC, mvaB, HMGCL, liuE

Identifier: LEU-DEG2-PWY
Pathway class: L-leucine Degradation
Expected taxonomic range: Eukaryota; Bacteria
Key reactions: 3-methylcrotonyl-CoA carboxylase
References: PMID 15078537, 13892210, 20490788, 6304077, 4150714, 773366, 10601206, 6773935

Summary:
L-leucine is one of the three main branched chain amino acids (BCAAs), along with L-isoleucine and L-valine. The catabolic pathways of the BCAAs can be divided into two sequential series of reactions, referred to as the common pathway and the distal pathway.

The common pathway includes the enzymes branched-chain-amino-acid aminotransferase, branched-chain α-keto acid dehydrogenase complex, and 2-methylacyl-CoA dehydrogenase. These three enzymes catalyze the conversion of all three BCAAs to their respective acyl-CoA derivatives (methylacrylyl-CoA, 3-methylcrotonyl-CoA, and (E)-2-methylcrotonoyl-CoA for L-valine, L-leucine, and L-isoleucine, respectively), though the intermediates formed by these enzymes are different for the different amino acids. The distal parts of the pathways are completely different for the three BCAAs, and comprise enzymes specific for each amino acid [PMID 773366].

This Leucine degradation pathway is wide spread, and is found in microorganisms, higher plants, and animals, including mammals.

The catabolism of L-leucine begins with its transamination to 4-methyl-2-oxopentanoate, followed by oxidative decarboxylation to isovaleryl-CoA. isovaleryl-CoA then undergoes a four-step process, involving dehydrogenation to 3-methylcrotonyl-CoA, carboxylation to 3-methylglutaconyl-CoA, hydration to (S)-3-hydroxy-3-methylglutaryl-CoA, and finally a thioester hydrolysis forming acetyl-CoA and acetoacetate [PMID 4150714]. Leucine degradation is different from the degradation of the other branched-chain amino acids, in that it includes a carboxylation step. The CO2 fixing enzyme, methylcrotonyl-CoA carboxylase, requires a biotin cofactor.

In adipocytes, unlike other tissues, leucine is a significant precursor for fatty acid and sterol biosynthesis, especially in the presence of glucose [PMID 13892210]. Furthermore, leucine apparently serves as a source of nitrogen for synthesis of L-glutamine and, to lesser extents, L-glutamate and L-alanine, which are released by adipocytes [PMID 6773935] and can serve as substrates for gluconeogenesis in liver and kidney [PMID 6304077].

It should be mentioned that alternative leucine degradation pathways exist. In one such pathway, documented in Clostridium sporogenes, leucine is degraded to isobutanoate and acetate via (3R)-β-leucine (see L-leucine degradation II). Additional pathways which are currently not characterized very well include the conversion of leucine to acetone by members of the Vibrio family [PMID 10601206], and the catabolism of leucine to branched-chain fatty acids in Staphylococcus xylosus [PMID 15078537].

A portion of this leucine degradation pathway also participates in the final phase of the acyclic terpene utilization pathway, beginning at 3-methylcrotonyl-CoA as shown in the pathway link from cis-genanyl-CoA degradation. The acyclic terpene utilization pathway includes pathways citronellol degradation, cis-genanyl-CoA degradation and this pathway, with its associated pathway link to acetoacetate degradation (to acetyl CoA). In species of Pseudomonas the enzymes of L-leucine/isovalerate utilization are encoded in the liuRABCDE gene cluster (reviewed in [PMID 20490788]).
